# AZD1940
Type: synthetic organic

Targets:
- CB1 receptor [CNR1] (agonist; pKi 7.9; human; PMID 30583970)
- CB2 receptor [CNR2] (agonist; pKi 9.1; human; PMID 30583970)